Thyroid, porcine Drug Metabolism (SMP0128120)

Organism: Homo sapiens
Category: Metabolic

Compounds and other labels in the diagram
Amino acids; Protein